ModelSEED biochemistry: compounds

a cytidine(6-4)thymidine in DNA (cpd43008): reaction: a cytidine(6-4)thymidine in DNA <=> a cytidine-thymine dinucleotide in DNA (rxn55221)
a cytidine(6-4)cytidine in DNA (cpd43009): reaction: a cytidine(6-4)cytidine in DNA <=> H+ + a cytidine dimer in DNA (rxn55219)
a 3-[(3S)-3-amino-3-carboxypropyl]uridine in tRNA (cpd43010): reaction: S-Adenosyl-L-methionine + a uridine in tRNA <=> H+ + 5-Methylthioadenosine + a 3-[(3S)-3-amino-3-carboxypropyl]uridine in tRNA (rxn55255)
an N(4)-methylcytidine in rRNA (cpd43012): reaction: S-Adenosyl-L-methionine + a cytidine in rRNA <=> S-Adenosyl-homocysteine + H+ + an N(4)-methylcytidine in rRNA (rxn55273)
N(4)-methylcytidine(839) in 12S rRNA (cpd43013): reaction: S-Adenosyl-L-methionine + cytidine(839) in 12S rRNA <=> S-Adenosyl-homocysteine + H+ + N(4)-methylcytidine(839) in 12S rRNA (rxn55274)
cytidine(839) in 12S rRNA (cpd43014): reaction: S-Adenosyl-L-methionine + cytidine(839) in 12S rRNA <=> S-Adenosyl-homocysteine + H+ + N(4)-methylcytidine(839) in 12S rRNA (rxn55274)
[mycoredoxin]-L-disulfide (cpd43015): reaction: Lipid hydroperoxide + [mycoredoxin]-L-dithiol <=> H2O + Alcohol + [mycoredoxin]-L-disulfide (rxn55298)
[mycoredoxin]-L-dithiol (cpd43016): reaction: Lipid hydroperoxide + [mycoredoxin]-L-dithiol <=> H2O + Alcohol + [mycoredoxin]-L-disulfide (rxn55298)
adenosine(4220) in 28S rRNA (cpd43017): reaction: S-Adenosyl-L-methionine + adenosine(4220) in 28S rRNA <=> S-Adenosyl-homocysteine + H+ + N(6)-methyladenosine(4220) in 28S rRNA (rxn54536)
N(6)-methyladenosine(4220) in 28S rRNA (cpd43018): reaction: S-Adenosyl-L-methionine + adenosine(4220) in 28S rRNA <=> S-Adenosyl-homocysteine + H+ + N(6)-methyladenosine(4220) in 28S rRNA (rxn54536)
adenosine(1832) in 18S rRNA (cpd43019): reaction: S-Adenosyl-L-methionine + adenosine(1832) in 18S rRNA <=> S-Adenosyl-homocysteine + H+ + N(6)-methyladenosine(1832) in 18S rRNA (rxn55291)
N(6)-methyladenosine(1832) in 18S rRNA (cpd43020): reaction: S-Adenosyl-L-methionine + adenosine(1832) in 18S rRNA <=> S-Adenosyl-homocysteine + H+ + N(6)-methyladenosine(1832) in 18S rRNA (rxn55291)
a 2'-O-methyladenosine in U2 snRNA (cpd43021): reaction: S-Adenosyl-L-methionine + a 2'-O-methyladenosine in U2 snRNA <=> S-Adenosyl-homocysteine + H+ + an N(6)-methyl-2'-O-methyladenosine in U2 snRNA (rxn55306)
an N(6)-methyl-2'-O-methyladenosine in U2 snRNA (cpd43022): reaction: S-Adenosyl-L-methionine + a 2'-O-methyladenosine in U2 snRNA <=> S-Adenosyl-homocysteine + H+ + an N(6)-methyl-2'-O-methyladenosine in U2 snRNA (rxn55306)
an N-terminal trimethyl-L-alpha-aminoacyl-[protein] (cpd43023): reaction: 3 S-Adenosyl-L-methionine + an N-terminal L-alpha-aminoacyl-[protein] <=> 3 S-Adenosyl-homocysteine + 3 H+ + an N-terminal trimethyl-L-alpha-aminoacyl-[protein] (rxn55362)
a ribonucleotide in U6 snRNA (cpd43024): reaction: S-Adenosyl-L-methionine + a ribonucleotide in U6 snRNA <=> S-Adenosyl-homocysteine + H+ + a 2'-O-methylribonucleotide in U6 snRNA (rxn55394)
a 2'-O-methylribonucleotide in U6 snRNA (cpd43025): reaction: S-Adenosyl-L-methionine + a ribonucleotide in U6 snRNA <=> S-Adenosyl-homocysteine + H+ + a 2'-O-methylribonucleotide in U6 snRNA (rxn55394)
N(1)-methyl-N(3)-[(3S)-3-amino-3-carboxypropyl]pseudouridine(1248) in human 18S rRNA (cpd43027): reaction: S-Adenosyl-L-methionine + N(1)-methylpseudouridine(1248) in human 18S rRNA <=> H+ + 5-Methylthioadenosine + N(1)-methyl-N(3)-[(3S)-3-amino-3-carboxypropyl]pseudouridine(1248) in human 18S rRNA (rxn55433)
N(1)-methyl-N(3)-[(3S)-3-amino-3-carboxypropyl]pseudouridine(1191) in yeast 18S rRNA (cpd43028): reaction: S-Adenosyl-L-methionine + N(1)-methylpseudouridine(1191) in yeast 18S rRNA <=> H+ + 5-Methylthioadenosine + N(1)-methyl-N(3)-[(3S)-3-amino-3-carboxypropyl]pseudouridine(1191) in yeast 18S rRNA (rxn55435)
N(1)-methyl-N(3)[(3S)-3-amino-3-carboxypropyl]pseudouridine in 16S/18S rRNA (cpd43029): reaction: S-Adenosyl-L-methionine + an N(1)-methylpseudouridine in 16S/18S rRNA <=> H+ + 5-Methylthioadenosine + N(1)-methyl-N(3)[(3S)-3-amino-3-carboxypropyl]pseudouridine in 16S/18S rRNA (rxn55434)
(S)-2-(C-substituted-aminomethyl)-4-acyl-1,3-oxazole-[protein] (cpd43031): reaction: O2 + (S,S)-2-(C-substituted-aminomethyl)-4-acyl-2-oxazoline-[protein] <=> H2O2 + (S)-2-(C-substituted-aminomethyl)-4-acyl-1,3-oxazole-[protein] (rxn55449)
(S)-2-(C-substituted-aminomethyl)-4-acyl-1,3-thiazole-[protein] (cpd43033): reaction: O2 + (1S,4R)-2-(C-substituted-aminomethyl)-4-acyl-2-thiazoline-[protein] <=> H2O2 + (S)-2-(C-substituted-aminomethyl)-4-acyl-1,3-thiazole-[protein] (rxn55448)
(S)-2-(C-substituted-aminomethyl)-4-acyl-5-methyl-1,3-oxazole-[protein] (cpd43035): reaction: O2 + (S,S)-2-(C-substituted-aminomethyl)-4-acyl-5-methyl-2-oxazoline-[protein] <=> H2O2 + (S)-2-(C-substituted-aminomethyl)-4-acyl-5-methyl-1,3-oxazole-[protein] (rxn55450)
L-amino acyl-L-seryl-[protein] (cpd43036): reaction: ATP + L-amino acyl-L-seryl-[protein] <=> ADP + Phosphate + H+ + (S,S)-2-(C-substituted-aminomethyl)-4-acyl-2-oxazoline-[protein] (rxn55444)
L-amino acyl-L-cysteinyl-[protein] (cpd43037): reaction: ATP + L-amino acyl-L-cysteinyl-[protein] <=> ADP + Phosphate + H+ + (1S,4R)-2-(C-substituted-aminomethyl)-4-acyl-2-thiazoline-[protein] (rxn55446)
L-amino acyl-L-threonyl-[protein] (cpd43038): reaction: ATP + L-amino acyl-L-threonyl-[protein] <=> ADP + Phosphate + H+ + (S,S)-2-(C-substituted-aminomethyl)-4-acyl-5-methyl-2-oxazoline-[protein] (rxn55445)
an S-acyl-L-cysteinyl-[protein] (cpd43039): reaction: an acyl-CoA + L-cysteinyl-[protein] <=> CoA + an S-acyl-L-cysteinyl-[protein] (rxn55452)
L-prolyl-[protein] (cpd43040): reaction: O2 + 2-Oxoglutarate + L-prolyl-[protein] <=> CO2 + Succinate + trans-4-hydroxy-L-prolyl-[protein] (rxn55474)
(R)-N(6)-dihydrolipoyl-L-lysyl-[lipoyl-carrier protein] (cpd43041): reaction: Lipid hydroperoxide + (R)-N(6)-dihydrolipoyl-L-lysyl-[lipoyl-carrier protein] <=> H2O + Alcohol + (R)-N(6)-lipoyl-L-lysyl-[lipoyl-carrier protein] (rxn55297)
C-terminal L-alpha-aminoacyl-[tubulin] (cpd43046): reaction: H2O + C-terminal L-alpha-aminoacyl-L-glutamyl-[tubulin] <=> L-Glutamate + C-terminal L-alpha-aminoacyl-[tubulin] (rxn55537)
O-diphospho-L-seryl-[protein] (cpd43047): reaction: 5-PP-InsP5 + O-phospho-L-seryl-[protein] <=> Phytate + O-diphospho-L-seryl-[protein] (rxn55604)
glycyl-[methyl-coenzyme M reductase] (cpd43052): reaction: ATP + H2S + glycyl-[methyl-coenzyme M reductase] <=> ADP + Phosphate + thioglycyl-[methyl-coenzyme M reductase] (rxn55618)
thioglycyl-[methyl-coenzyme M reductase] (cpd43053): reaction: ATP + H2S + glycyl-[methyl-coenzyme M reductase] <=> ADP + Phosphate + thioglycyl-[methyl-coenzyme M reductase] (rxn55618)
L-topaquinyl-[protein] (cpd43055): reaction: 2 O2 + L-tyrosyl-[protein] <=> H2O2 + H+ + L-topaquinyl-[protein] (rxn55691)
(3E,5E,7S)-5,7-dimethyl-2-oxonona-3,5-dienyl-[ACP] (cpd43057): reaction: S-Adenosyl-L-methionine + 3 H+ + 4 Malonyl-CoA + Donor-H2 + (3E,5E,7S)-5,7-dimethyl-2-oxonona-3,5-dienyl-[ACP] <=> H2O + 4 CoA + 4 CO2 + S-Adenosyl-homocysteine + ACP + Sulfur-Acceptors + 6-[(3E,5E,7S)-5,7-dimethyl-2-oxonona-3,5-dienyl]-2,4-dihydroxy-3-methylbenzaldehyde (rxn55703)
(2E,4E,6E)-octa-2,4,6-trienyl-[ACP] (cpd43058): reaction: 3 H+ + 4 Malonyl-CoA + Donor-H2 + (2E,4E,6E)-octa-2,4,6-trienyl-[ACP] <=> H2O + 4 CoA + 4 CO2 + ACP + Sulfur-Acceptors + 2,4-dihydroxy-6-[(3E,5E,7E)-2-oxonona-3,5,7-trienyl]benzaldehyde (rxn55706)
uridylyl-L-seryl-[protein] (cpd43060): reaction: UTP + L-seryl-[protein] <=> PPi + uridylyl-L-seryl-[protein] (rxn55724)
uridylyl-L-threonyl-[protein] (cpd43061): reaction: UTP + L-threonyl-[protein] <=> PPi + uridylyl-L-threonyl-[protein] (rxn55725)
3-O-(alpha-D-glucosyl)-L-threonyl-[protein] (cpd43064): reaction: UDP-glucose + L-threonyl-[protein] <=> UDP + H+ + 3-O-(alpha-D-glucosyl)-L-threonyl-[protein] (rxn55735)
3-O-(N-acetyl-alpha-D-glucosaminyl)-L-threonyl-[protein] (cpd43065): reaction: UDP-N-acetylglucosamine + L-threonyl-[protein] <=> UDP + H+ + 3-O-(N-acetyl-alpha-D-glucosaminyl)-L-threonyl-[protein] (rxn55736)
3-O-[alpha-Neu5Ac-(2->3)-beta-D-Gal-(1->3)-alpha-D-GalNAc]-L-Ser-[protein] (cpd43066): reaction: CMP-N-acetylneuraminate + 3-O-[alpha-Neu5Ac-(2->3)-beta-D-Gal-(1->3)-alpha-D-GalNAc]-L-Ser-[protein] <=> CMP + H+ + 3-O-{alpha-Neu5Ac-(2->3)-beta-D-Gal-(1->3)-[alpha-Neu5Ac-(2->6)]-alpha-D-GalNAc}-L-Ser-[protein] (rxn55828)
3-O-{alpha-Neu5Ac-(2->3)-beta-D-Gal-(1->3)-[alpha-Neu5Ac-(2->6)]-alpha-D-GalNAc}-L-Ser-[protein] (cpd43067): reaction: CMP-N-acetylneuraminate + 3-O-[alpha-Neu5Ac-(2->3)-beta-D-Gal-(1->3)-alpha-D-GalNAc]-L-Ser-[protein] <=> CMP + H+ + 3-O-{alpha-Neu5Ac-(2->3)-beta-D-Gal-(1->3)-[alpha-Neu5Ac-(2->6)]-alpha-D-GalNAc}-L-Ser-[protein] (rxn55828)
3-O-[alpha-Neu5Ac-(2->3)-beta-D-Gal-(1->3)-alpha-D-GalNAc]-L-Thr-[protein] (cpd43068): reaction: CMP-N-acetylneuraminate + 3-O-[alpha-Neu5Ac-(2->3)-beta-D-Gal-(1->3)-alpha-D-GalNAc]-L-Thr-[protein] <=> CMP + H+ + 3-O-{alpha-Neu5Ac-(2->3)-beta-D-Gal-(1->3)-[alpha-Neu5Ac-(2->6)]-alpha-D-GalNAc}-L-Thr-[protein] (rxn55829)
3-O-{alpha-Neu5Ac-(2->3)-beta-D-Gal-(1->3)-[alpha-Neu5Ac-(2->6)]-alpha-D-GalNAc}-L-Thr-[protein] (cpd43069): reaction: CMP-N-acetylneuraminate + 3-O-[alpha-Neu5Ac-(2->3)-beta-D-Gal-(1->3)-alpha-D-GalNAc]-L-Thr-[protein] <=> CMP + H+ + 3-O-{alpha-Neu5Ac-(2->3)-beta-D-Gal-(1->3)-[alpha-Neu5Ac-(2->6)]-alpha-D-GalNAc}-L-Thr-[protein] (rxn55829)
a 3-oxo-ultra-long-chain mono-unsaturated fatty acyl-[ACP] (cpd43070): reaction: H+ + Malonyl-acyl-carrierprotein- + an ultra-long-chain mono-unsaturated fatty acyl-[ACP] <=> CO2 + ACP + a 3-oxo-ultra-long-chain mono-unsaturated fatty acyl-[ACP] (rxn55836)
a 3-oxo-ultra-long-chain di-unsaturated fatty acyl-[ACP] (cpd43071): reaction: H+ + Malonyl-acyl-carrierprotein- + an ultra-long-chain di-unsaturated fatty acyl-[ACP] <=> CO2 + ACP + a 3-oxo-ultra-long-chain di-unsaturated fatty acyl-[ACP] (rxn55835)
an ultra-long-chain di-unsaturated fatty acyl-[ACP] (cpd43072): reaction: H+ + Malonyl-acyl-carrierprotein- + an ultra-long-chain di-unsaturated fatty acyl-[ACP] <=> CO2 + ACP + a 3-oxo-ultra-long-chain di-unsaturated fatty acyl-[ACP] (rxn55835)
an ultra-long-chain mono-unsaturated fatty acyl-[ACP] (cpd43073): reaction: H+ + Malonyl-acyl-carrierprotein- + an ultra-long-chain mono-unsaturated fatty acyl-[ACP] <=> CO2 + ACP + a 3-oxo-ultra-long-chain mono-unsaturated fatty acyl-[ACP] (rxn55836)
O-acetyl-L-threonyl-[protein] (cpd43074): reaction: Acetyl-CoA + L-threonyl-[protein] <=> CoA + O-acetyl-L-threonyl-[protein] (rxn55843)
a 5'-end (N(2),N(2),N(7)-trimethyl 5'-triphosphoguanosine)-guanosine in mRNA (cpd43076): reaction: H2O + a 5'-end (N(2),N(2),N(7)-trimethyl 5'-triphosphoguanosine)-guanosine in mRNA <=> 2 H+ + N(2),N(2),N(7)-trimethyl-GDP + a 5'-end phospho-guanosine in mRNA (rxn55847)
a 5'-end (N(2),N(2),N(7)-trimethyl 5'-triphosphoguanosine)-adenosine in mRNA (cpd43077): reaction: H2O + a 5'-end (N(2),N(2),N(7)-trimethyl 5'-triphosphoguanosine)-adenosine in mRNA <=> 2 H+ + N(2),N(2),N(7)-trimethyl-GDP + a 5'-end phospho-adenosine in mRNA (rxn55848)
a 5'-end triphospho-adenylyl-adenylyl-cytidylyl-adenosine in mRNA (cpd43080): reaction: GDP + H+ + a 5'-end triphospho-adenylyl-adenylyl-cytidylyl-adenosine in mRNA <=> PPi + a 5'-end (5'-triphosphoguanosine)-adenylyl-adenylyl-cytidylyl-adenosine in mRNA (rxn55862)
[mycofactocin precursor peptide]-C-terminal glycyl-L-valyl-L-tyrosine (cpd43082): reaction: S-Adenosyl-L-methionine + [mycofactocin precursor peptide]-C-terminal glycyl-L-valyl-L-tyrosine <=> CO2 + L-Methionine + 5'-Deoxyadenosine + [mycofactocin precursor peptide]-C-terminal glycyl-N-{[2-(4-hydroxyphenyl)ethenyl]-3-methylbutanamide} (rxn55875)